Mangifera indica extract
Homo sapiens, Comparative Toxicogenomics Database, MeSH C501277

Mangifera indica extract results in decreased activity of protein:
- CYP1A2, CYP2A6, CYP2C9, CYP2D6, CYP3A4, UGT1A9 (PMID 22815239)
- PLA2G2A (PMID 15177302)

Mangifera indica extract results in increased expression of mRNA:
- CYP1A1, CYP1A2, UGT1A1, UGT1A9 (PMID 22815239)

Mangifera indica extract results in decreased expression of protein:
- ABCB1 (PMID 20513373)

Interactions in context:
- Mangifera indica extract inhibits the reaction [TNF protein results in increased expression of BCL2 mRNA] (PMID 21420233)
- Mangifera indica extract inhibits the reaction [TNF protein results in increased phosphorylation of CHUK protein] (PMID 21420233)
- Mangifera indica extract inhibits the reaction [TNF protein results in increased expression of CXCL8 mRNA] (PMID 21420233)
- Mangifera indica extract inhibits the reaction [TNF protein results in increased secretion of CXCL8 protein] (PMID 21420233)
- Mangifera indica extract inhibits the reaction [TNF protein results in increased expression of CXCR4 mRNA] (PMID 21420233)
- Mangifera indica extract promotes the reaction [TNF protein results in increased expression of HMOX1 mRNA] (PMID 21420233)
- Mangifera indica extract inhibits the reaction [TNF protein results in increased phosphorylation of IKBKB protein] (PMID 21420233)
- Mangifera indica extract inhibits the reaction [TNF protein results in increased expression of IL6 mRNA] (PMID 21420233)
- Mangifera indica extract inhibits the reaction [TNF protein results in increased secretion of IL6 protein] (PMID 21420233)
- Mangifera indica extract inhibits the reaction [TNF protein results in increased phosphorylation of MAP2K1 protein] (PMID 21420233)
- Mangifera indica extract inhibits the reaction [TNF protein results in increased degradation of NFKBIB protein] (PMID 21420233)
- Mangifera indica extract inhibits the reaction [TNF protein results in increased expression of PTGS2 mRNA] (PMID 21420233)
- Mangifera indica extract inhibits the reaction [TNF protein affects the localization of and affects the activity of RELA protein] (PMID 21420233)
- Mangifera indica extract inhibits the reaction [TNF protein results in increased phosphorylation of RPS6KA1 protein] (PMID 21420233)
- Mangifera indica extract inhibits the reaction [TNF protein results in increased phosphorylation of RPS6KA5 protein] (PMID 21420233)
- Mangifera indica extract inhibits the reaction [TNF protein results in increased expression of VEGFA mRNA] (PMID 21420233)
- Mangifera indica extract inhibits the reaction [TNF protein results in increased expression of XIAP mRNA] (PMID 21420233)
